Source: MetaCyc pathway diagram

Processes:
1. phosphate + sucrose => α-D-glucopyranose 1-phosphate + β-D-fructofuranose
   catalysed by: SucP; ScrP
2. α-D-glucopyranose 1-phosphate <=> D-glucopyranose 6-phosphate
   catalysed by: PGM 2; PGM 1 [cytoplasm]; PgcA; Pgm (needs or is activated by Mg2+, α-glucose 1,6-bisphosphate, cys) (inhibited by Cu+, α-glucose 1,6-bisphosphate, Mn2+, coenzyme A, Fe2+, GTP, dTDP, Al3+, p-chloromercuribenzoate, acetyl-CoA, α-D-glucopyranose 1-phosphate, Be2+); phosphoglucomutase-2 (inhibited by Li+); PgmA; AlgC; phosphoglucomutase-1; PgmA (needs or is activated by α-glucose 1,6-bisphosphate, Mg2+); phosphoglucomutase (needs or is activated by cys, 1H-imidazole, α-glucose 1,6-bisphosphate, Mg2+, his) (inhibited by vanadate); PgmA (inhibited by β-D-fructose 2,6-bisphosphate); PGM 2 (needs or is activated by Mg2+); StpPGM; phosphoglucomutase
3. D-glucopyranose 6-phosphate <=> F6P
   catalysed by: Pgi (inhibited by D-gluconate 6-phosphate, phosphoenolpyruvate); SA-36; Pgi; plastidic phosphoglucose isomerase [plastid]; glucose-6-phosphate isomerase; PHI [amyloplast] (inhibited by D-ribose 5-phosphate [amyloplast], D-gluconate 6-phosphate [amyloplast], Cd2+ [amyloplast], Ni2+ [amyloplast], Zn2+ [amyloplast], D-ribulose 5-phosphate [amyloplast], Hg2+ [amyloplast], Sr2+ [amyloplast]); PgiA (inhibited by α-D-mannopyranose 6-phosphate, β-D-fructofuranose 1-phosphate, β-D-fructose 1,6-bisphosphate); Pgi (inhibited by D-gluconate 6-phosphate); cytosolic glucose-6-phosphate isomerase [cytoplasm]; FruI
4. β-D-fructofuranose + ATP => ADP + H+ + F6P
   catalysed by: Mak; fructokinase-II; fructokinase-Ia (needs or is activated by K+) (inhibited by D-fructose); fructokinase (recombinant) (inhibited by F6P, D-fructose); fructokinase II (inhibited by F6P, D-fructose, ADP); hexokinase; FruK; fructokinase-Ib (needs or is activated by K+) (inhibited by D-fructose); ScrK; fructokinase / hexokinase; hexokinase [chloroplast stroma]; Frk; fructokinase I; fructokinase I (inhibited by D-fructose, F6P)

The pathway described above is: sucrose degradation IV (sucrose phosphorylase)

Identifier: PWY-5384
